Organism: Enterobacter sp. (strain 638)

Sub-pathway: L-tryptophan from chorismate
Step 5 of 5: Tryptophan synthase alpha chain, gene trpA (Ent638_2208), UniProt A4WB03, EC 4.2.1.20
  (1S,2R)-1-C-(indol-3-yl)glycerol 3-phosphate + L-serine = D-glyceraldehyde 3-phosphate + L-tryptophan + H2O [RHEA:10532]
  Function: The alpha subunit is responsible for the aldol cleavage of indoleglycerol phosphate to indole and glyceraldehyde 3-phosphate.
  Evidence for the pathway: by sequence model
Step 5 of 5: Tryptophan synthase beta chain, gene trpB (Ent638_2207), UniProt A4WB02, EC 4.2.1.20
  (1S,2R)-1-C-(indol-3-yl)glycerol 3-phosphate + L-serine = D-glyceraldehyde 3-phosphate + L-tryptophan + H2O [RHEA:10532]
  Cofactors: pyridoxal 5'-phosphate
  Function: The beta subunit is responsible for the synthesis of L-tryptophan from indole and L-serine.
  Evidence for the pathway: by sequence model

Pathway: L-tryptophan biosynthesis (amino-acid biosynthesis) in Enterobacter sp. (strain 638).
